Organism: Deinococcus deserti VCD115
Source: RegPrecise 3
Regulator type: Transcription factor
Regulation mode: repressor
Size: 14 genes in 8 operons
Method: comparative genomics reconstruction; positions are relative to the first gene's start codon

Regulated operons:
Operon bkdA1-bkdA2-DR0031-bkdB
  Site: CTAACGAACGTTAGATAG at -87 (score 6)
  bkdA1 (Deide_23440): Branched-chain alpha-keto acid dehydrogenase, E1 component, alpha subunit (EC 1.2.4.4)
  bkdA2 (Deide_23450): Branched-chain alpha-keto acid dehydrogenase, E1 component, beta subunit (EC 1.2.4.4)
  DR0031 (Deide_23460): hypothetical protein
  bkdB (Deide_23470): Dihydrolipoamide acyltransferase component of branched-chain alpha-keto acid dehydrogenase complex (EC 2.3.1.168)
Operon phbA
  Site: CTAACGAGCGTTAGGTTG at -37 (score 6.2)
  phbA (Deide_01560): Acetyl-CoA acetyltransferase (EC 2.3.1.9)
Operon accB-accC
  Site: CAAACGACCGTTAGGTGA at -95 (score 4.5)
  accB (Deide_03290): Biotin carboxyl carrier protein of acetyl-CoA carboxylase
  accC (Deide_03280): Biotin carboxylase of acetyl-CoA carboxylase (EC 6.3.4.14)
Operon paaR
  Site: CAAACGAGCGTTAGGTGA at -95 (score 4.8)
  paaR (Deide_02390): Transcriptional regulator of phenylacetic acid degradation, TetR family
Operon hmgcL-maoC
  Site: GTAACGAACGTTCGTTTG at 6 (score 5.8)
  hmgcL (Deide_10010): Hydroxymethylglutaryl-CoA lyase (EC 4.1.3.4)
  maoC (Deide_10000): enoyl-CoA hydratase-like enzyme
Operon mcm
  Site: CTAACGGGCGTTAGTTTT at -71 (score 5.9)
  mcm (Deide_11350): Methylmalonyl-CoA mutase (EC 5.4.99.2)
Operon bcd2
  Site: CTAACGGTCGTTTGGTAG at -27 (score 6)
  bcd2 (Deide_10580): Butyryl-CoA dehydrogenase (EC 1.3.99.2)
Operon pccB-bcd
  Site: CAAACGAGCGTTTGTTAG at -31 (score 6.2)
  pccB (Deide_14880): Propionyl-CoA carboxylase (EC 6.4.1.3)
  bcd (Deide_14890): Butyryl-CoA dehydrogenase (EC 1.3.8.1)

Regulon: PaaR2 regulon
Biological process: Phenylacetic acid degradation
Effector: Phenylacetyl-CoA
Regulator family: TetR
Regulator locus tag: Deide_02390
Regulog: PaaR2 - Deinococcus-Thermus
